Regulon: TOS8 regulon (part 2 of 2)
Species: Saccharomyces cerevisiae S288c
Database: YEASTRACT+
Systematic name: YGL096W
Product: Tos8p
Targets: 2464 genes: 314 with DNA binding evidence, 2261 with expression evidence, 111 with both
Sign: positive means that the factor raises the gene's expression

IES2, SSB2, RIO2, PSY2, WHI3, YNL195C, YNL194C, YNL193W, DUG3, YNL190W, UBP10, NPR1, IPI3, RHO5, TDA7, BNI5, YGP1, CUZ1, RPC31, MEP2, AAH1, YNL134C, NAF1, NCS2, MLS1,
DMA2, YNL115C, DBP2, NOP15, LEU4, MET4, AVT4, EOS1, APJ1, IMP4, MLF3, SUN4, YDJ1, POR1, COX5A, IDH1, NCE103, HHT2, HHF2, CRZ1, YNL019C, HEF3, SIS1, LST8, ATO2,
VPS27, URK1, PHO91, YNR014W, TIM23, SOL1, DBP6, TRM112, LYS9, POP2, NOG2, ESF2, DSE4, IMA2, GRE2, SPT20, ARG8, ALR1, MDH2, TRM13, TRM11, SHR5, ZEO1, WSC3, PHM7,
IRA2, BRX1, HST1, RTG1, RIB2, PRS5, MAM3, PSH1, DDR2, SPE2, GAL11, NOP12, YOL036W, MDM38, LAG2, HTZ1, PLB3, RCL1, CSI2, AHC1, STI1, CIN5, WHI2, YNG1, CYT1,
MSA1, SGO1, CDC21, RTS2, BUD21, TGL5, LPX1, TMA46, RKI1, YOR097C, NUP1, CRC1, RAS1, LEU9, AZF1, RIO1, BAG7, IDH2, SFL1, LSC1, PNO1, ATG40, PDR5, PNS1, YRR1,
LCB4, YRM1, MPC54, YOR186W, TUF1, MRM1, DED1, NOC2, SAS5, RPB8, ISU2, MCP1, WTM2, WTM1, ESA1, GCD1, HRK1, FSF1, YTM1, MOD5, RRP36, RRS1, TIM18, YOR302W, CPA1,
NOP58, DGK1, COT1, SNC2, PDR10, ALA1, TEA1, YOR338W, RPA43, YOR342C, CIN1, GDS1, CIR2, VTS1, PDE2, PRE10, MRS6, NDD1, ALD4, GDH1, AMF1, FRE5, FDH1, HSP33, HSP32,
ATP15, DIP5, FUM1, YAH1, ATG41, YAR1, USV1, YPL229W, NEW1, GRE1, FMP40, BMS1, NIP7, TYW1, PGC1, HRR25, TPK2, AFT2, YIG1, CSM4, RSA1, NAB3, GUP2, RTT10, PPQ1,
OYE3, DAP1, PET20, PRM4, NOP53, KES1, MKK2, GIP3, ISU1, ODC1, TBF1, HHO1, NAN1, DBP1, SSE1, NOG1, RLM1, YPL068C, ALD6, PDR12, SUR1, LEE1, OAZ1, NOP4, PMA2,
SVL3, SMA1, RRP12, LSP1, CIT3, PDH1, AIM45, ICL2, HAA1, RPA135, RLF2, SDD4, ATH1, YPR027C, GLN1, TIF5, ATG11, JID1, FCY1, ROX1, TKL1, MDM36, TMH18, FHL1, ISR1,
RPC40, MRD1, THI22, AXL1, YLH47, YPR127W, ANT1, SCD6, NOC4, NCE102, SUE1, MAY24, PIN3, TPO3, KRE6, TIF3, CSA1, DPB2, PZF1, QCR2, ATP6, COX3, GDH3, BDH2, ACS1,
FLC2, PTA1, CLN3, RBG1, FUN19, MAK16, CCR4, FUN30, SSA1, EFB1, RFA1, SEN34, YAT1, RTG3, SFT2, ECM21, MRX3, ROX3, HOI1, CDC27, YBL081W, SSA3, KTI11, YBL071C, SEF1,
PRX1, TOD6, COR1, ECM13, FUI1, URA7, RIB1, YBL029C-A, YBL028C, FUS3, ACH1, PDR3, HTB2, UGA2, HHF1, HHT1, GAL10, FUR4, YPK3, CDS1, RKM3, HMT1, QDR3, ZTA1, FMP23,
YRO2, TRM7, TAT1, YBR071W, RDH54, UBC4, YBR085C-A, POL30, KHA1, SIP4, ARG3, ALY2, IML2, PRY3, NET1, PSF2, UTP18, MPM1, MTR4, UBX6, SDH9, HCA4, YBR221W-A, TYC1, MHF2,
CSH1, LYS20, MIN10, YHR007C-A, RDN5-6, DPI8, YLR156C-A, LYS21, YLR154C-H, YLR154C-G, RRT15, YLR285C-A, DPA10, SNR18, DGR1, YOL038C-A, COA2, YPL119C-A, LSR1, SPO24, SNR24, SNR4, SNR59, YLR159C-A, YDR524W-C,
COX26, RDN5-1, RDT1, MIN7, YCL048W-A, DPM2, MIN9, RDN5-2, RDN5-3

RNA-seq analysis - TF Over-expression vs WT (indirect evidence; Cromie 2017, PMID 28673928). Strain F45. Condition: Yeast cultures were grown in synthetic (SM) or rich (YP) medium to OD 600 of 1.0. Genes negatively regulated (1015):
PHO3, PHO5, PBY1, MMS4, CMD1, YSA1, MUD1, VMA2, SHE3, YBR137W, YBR138C, MRPS9, APD1, AMN1, IFA38, ARL1, POP7, NPL4, SEC66, RPS6B, SMP1, GDT1, RPS9B, RPL21A, PGI1,
DER1, LDH1, KTR3, PYC2, SRB6, MTC4, RIB5, YBR287W, MAL33, MAL32, COS2, KAR4, PBN1, SPS22, POF1, GID7, ATG22, FUS1, FRM2, YCL021W-A, ILV6, YCL002C, YCL001W-B, CDC10, RVS161,
PGK1, RPS14A, BPH1, MATALPHA2, PER1, TRX3, ABP1, YCR090C, KIN82, GIT1, YCR099C, YCR102C, COS7, HXT15, THI13, ADY3, GCS1, ARF1, RPL35A, YDL186W, DLD2, MSH5, LDB17, RDI1, RPL41B,
YDL129W, YDL114W, YDL085C-A, RPS16B, RPL13A, RPP1A, RPL31A, SIR2, PRM7, BSC1, OSH2, APC11, PTC1, NHP10, RCR2, GCV1, NRG1, HEM13, TPI1, EMC10, AIM7, OCA6, PAA1, RAD55, SHU2,
AFR1, SSS1, TVP15, TMA64, APC4, SAC6, YCF1, RGP1, HPR1, DOP1, MKC7, SWI5, EKI1, SEC7, CAB5, RAV2, YDR209C, UPC2, PRP42, YDR239C, PAM1, CHL4, YAP6, EXG2, AKR1,
GCN2, HDA2, MHR1, CPR5, HNT2, YFT2, SWA2, PEP7, MRX8, HXT7, HXT6, HXT3, TRR1, KEI1, XRS2, DXO1, CTS2, VPS74, COI1, RPP2B, IAT4, URH1, DIT2, STE14, RPS17B,
RPS18A, GUK1, MFA1, PKH1, RPL37B, EMI2, EUG1, FPR2, SNA2, FIT1, FDC1, IRC4, YDR541C, YEL073C, RMD6, DSF1, HXT13, YEL068C, PCM1, HAT2, VMA8, FRD1, YEF1, UTR2, SPF1,
GEA2, GLC3, IRC22, SEC3, NTF2, TIR1, PRO3, YPT31, MXR1, ERG28, ACA1, SPO73, CAJ1, HIS1, THO1, VHR2, RGI1, TDA2, RPS24A, UBP9, RPS8B, RTT105, NUP157, RPS26B, YER134C,
YER138W-A, LSM5, BEM2, COG3, GCG1, BRR2, ECM32, DMC1, TOG1, YER187W, YFL066C, COS4, THI5, AQY3, DAK2, ZNF1, YFL051C, EMP47, RGD2, LAM5, ACT1, RIM15, HAC1, GYP8, STE2,
YFR006W, CMK1, GSY1, RPL29, HXK1, YFR054C, IRC7, COS12, VEL1, MNT2, ZRT1, HXK2, GUS1, TAN1, EMC4, SAP4, SDT1, NIF3, CHC1, YGL204C, YIP4, GCN1, RPS26A, HUR1, SUT1,
RCK1, LYS5, RPL9A, SEC27, RPL1B, YGL118C, CDC20, SNF4, MLC1, RPL28, VPS45, NPY1, PUS2, PYC1, PRM8, TYW3, RPT6, ALG13, RIM8, RNA15, YGL039W, HOP2, AGA2, RPL24A, RPL30,
CWH41, ALK1, GET1, RPN14, ERP6, EFM5, ECT1, STF2, MSB2, VMA7, THG1, RPS25A, MSP1, RPL26B, ORM1, KSS1, ROM1, TWF1, DBF2, MDR1, VMA21, CLB1, YGR117C, RPS23A, COG2,
FHN1, PRE9, RPL24B, CLC1, PEX35, YIP1, ATF2, PBP1, TDH3, XKS1, YCH1, CIR1, TRX2, SLI1, RTA1, HSV2, BNS1, CPD1, SOL4, MTM1, SLH1, SCW4, BGL2, ERV29, IMA1,
MAL12, COS6, YRF1-3, YHL050C, COS8, ARN2, VMR1, WSC4, APM2, RPS20, RPL27A, YSC84, YSC83, MYO1, THR1, VMA16, YHI9, VMA10, DOG2, DOG1, VMA22, DYS1, PPE1, HXT1, SBE22,
GRE3, YHR112C, EPT1, NDT80, SPS100, RPL42B, CHS7, SPO12, LIN1, REC104, TDA11, MPC2, SOL3, ENO2, FMO1, GND1, EGD2, PPX1, YHR210C, YIL177C, SUC2, AIM20, RPL40A, RPL16A, TAO3,
AYR1, SIM1, RPI1, PRM5, HOS4, COX5B, MOB1, FMC1, THS1, SEC28, SER33, SPO22, HOP1, ARC15, YIL055C, RPL34B, PIG2, CBR1, PRM2, EMC5, SNL1, BAR1, TIR3, DOT5, EST3,
FAA3, INP51, EGH1, FLO11, MRS1, SEC11, INA22, DAL7, DAL3, YJL225C, YJL213W, LAA1, RCY1, RPL39, TOH1, ASG7, HAL5, TPK1, CIS3, SFH5, TIM17, RPS21B, YJL132W, LSM1, NCA3,
SET4, CHS6, PHS1, MRPL49, CYR1, AVT1, TDH2, MET3, SPC1, CAL4, BNA1, RAV1, PET191, ANB1, MNN14, RFC2, STE18, BUD4, YUH1, MNS1, TIM8, IML1, HOM6, HIR3, IPA1,
YJR142W, YJR146W, HMS2, BAT2, DAN1, DAN4, HXT16, SOR1, COS5, YKL222C, FRE2, YRA2, DOA1, STE6, ADD66, TOR2, PXA2, MTR2, ASH1, COY1, MCD4, PIR3, YKL162C, ELF1, RCN1,
GPM1, MRP8, TGL1, CMC1, RMA1, MYO3, PMU1, PGM1, DGR2, VPH2, KTI12, GFA1, APE1, CWP2, TEF4, VMA5, MUD2, LHS1, YET1, MNR2, MSN4, MDM35, ANR2, PHD1, YKL033W-A,
ARC19, SFT1, MET14, OSH6, MRPL13, VPS51, ALY1, BCH2, SAP190, SET3, SPO14, UTH1, YSR3, RPS21A, GLG1, KTR2, MET1, YKR070W, AIM29, VPS501, MRPL20, TGL4, SRL3, PTR2, RPL40B,
UBP11, SKG1, FLO10, YLL066C, AYT1, YLL053C, AQY2, COF1, LDB18, YBT1, RPL8B, VPS13, EMC6, LOT6, RPL15A, AFB1, NFG1, TRX1, PDC1, EMA19, SND2, SPC3, RPL10, CSF1, NYV1,
HRT3, ERG27, REX3, CCW12, TML25, YPS1, YPS3, ACE2, PDC5, TIS11, RKM5, STM1, SEC10, RPS31, YLR179C, MMR1, UPS1, NCW2, NMT1, ATG38, SSP120, TMA7, SEC22, EXG1, UBC12,
CDA1, RPL38, RPP0, GAS2, NIT3, BUD8, VPS38, RPS29A, INA1, PUN1, VPS36, CDC73, TUS1, CRN1, SEN1, VMA6, HMG2, SST2, YLR456W, YLR460C, COS3, TUB3, NAB6, COQ5, SEC65,
CUE4, GIM5, RPL6A, TCB3, TEM1, SML1, RPS18B, RPS17A, ERG6, GLO1, YPT7, CDC5, PLB2, YMR007W, HXT2, SEC59, PEX9, MAC1, YET2, STV1, KAR5, SDD2, YMR090W, MTG1, YMR099C,
PGM2, MYO5, MED11, ASC1, RPL15B, DPI35, JLP2, RPL13B, MRPS8, PAH1, MME1, DDR48, FPY1, CTL1, ADD37, RTP1, SGS1, CIK1, ERG2, MGL2, TRS130, ERG8, FMP42, FSH2, MRPL44,
RPS10B, PEP5, FUS2, RNH1, RNA1, TAF9, MLO1, YMR262W, URA10, ATR2, YKU70, LIP1, SCW10, DIA1, YMR316C-A, FET4, YMR320W, COS1, THI12, ATP11, MCK1, RPS19B, MON2, CUS2, WSC2,
PRM1, CAF120, MET2, ALP1, IST1, PDR17, ATX1, DSL1, SIP3, RTC4, MRPL17, SLZ1, RPL42A, ALF1, MFA2, SPC98, RAS2, RHO2, END3, SAL1, SWS2, TPM1, RPL16B, ARP5, YNL058C,
OCA2, MSG5, LAP2, GPI15, YNL011C, PYP1, ASI3, MRP7, PET8, CSE2, YNR021W, MRPL50, CPR8, SSK2, PPG1, EGO4, AGA1, HOL1, MNT4, YNR071C, HXT17, MAN2, YOL159C-A, CSS3, ZPS1,
RTC1, HRT1, VPS68, RPL25, HRP1, RPS19A, RPL18A, RRI2, MSB4, NDJ1, COQ3, MPD2, ATG34, SDH5, MET22, GPM3, GSH2, NTG2, RPS15, RPP2A, SIL1, GAS5, TAT2, CMK2, IRC10,
MDM12, COQ10, IZH2, ALG6, DNL4, TIR4, TIR2, YOR015W, ROD1, HST3, YOR029W, EXO1, PEP12, GLO4, TOM6, STD1, ASE1, YOR062C, DIA2, TCB1, ECM3, RPS7A, INP53, TRS33, PFY1,
UBP2, CAT5, IAH1, RGA1, ORT1, YOR131C, VPS17, SIA1, MRPL23, ISN1, DDP1, GET4, SEY1, RPS28A, MED4, ALE1, HEM15, GAC1, DCI1, RPS30B, GSP2, BFR1, MCT1, ODC2, HER1,
HES1, SRL1, APC5, CLP1, DSE3, RBL2, RDL2, MPD1, YOR289W, RPS10A, YOR296W, MUM3, BUD7, SPS4, YOR314W, SFG1, HSH49, GNT1, PMT3, VMA4, SNX3, RPS12, ATF1, FRE3, FIT3,
YOR385W, PHR1, YOR387C, YPL278C, RPL36B, IQG1, CIN2, MMT2, OXR1, UIP4, RTC6, CUP9, SVS1, RRD2, FRK1, YPL113C, GDE1, PNG1, SEC62, SSU1, GLR1, YPL088W, YDC1, SEC16, RPL21B,
GCR1, MUK1, CAM1, VPS16, RMI1, SWI1, RET3, ULA1, HAL1, CMR3, YPR014C, YOP1, VMA13, ERV2, IRC16, RPL43A, MSF1, UBA3, SPE3, MED1, NOT5, LTP1, YPR078C, RPL11A, MRI1,
CLB2, RPS23B, MSS18, GPH1, RHO1, MRP2, MET16, YPR172W, GDB1, AQY1, OPT2, BDH1, OAF1, FRT2, DRS2, NTG1, CYS3, FUN14, BUD14, KIN3, PAU7, PRM9, YAR064W, PHO11, YBL113C,
MIX23, BNA4, RPL32, TEL1, ILS1, PTH2, PTC3, SEC17, ERD2, STU1, YBL029W, RPL19B, PEP1, COQ1, GPI18, SCO2, EDS1, CHS2, GIP1, RPS11B, RFS1, PRP6, MRX18, TSC3, NRG2,
TIP1, ECM8, TEC1, AAC3, IST2, GWT1, EXO70, SCP160, PRY1, JEM1, YJL070C, LAS21, YHC3, IKS1, ZAP1, LOG1, TIM54, PEP8, TDH1, IRC8, RTT101, BET4, NFT1, YKR104W, YDR003W-A,
YDR034C-D, YDR034C-C, YDR098C-B, YDR098C-A, YDR316W-B, YDR365W-B, YER053C-A, YGR161C-D, YFL041W-A, YHL048C-A, SNR11, MCO6, LSO1, YLR157C-B, YLR035C-A, YLR227W-B, YLR342W-A, YML045W, TRN1, YMR045C, GIP2, YNL277W-A, YNL284C-B, AMK1, SNR13,
YOR192C-A, YOR343W-B, YOR343W-A, YPR137C-B, MNC1, YJL077W-B, AAP1, SNR30, SNR37, SNR42, SNR49, SNR50, SNR62, SNR8, SNR9, YDR210C-D, YDR210W-B, YDR261C-D, YDR261W-A, YDR261W-B, YGR161W-A, YGR161W-B, YGR161W-C, YJR029W, YMR050C,
YMR051C, YOR192C-B, YOR192C-C, YPR158W-B, YNCO0029C, YNCE0021C, YNCE0026W, RPR1, ICR1, PWR1, RUF20, FMP49, YER190C-B, YPR170W-B, YMR008C-A

RNA-seq analysis - TF Over-expression vs WT (indirect evidence; Cromie 2017, PMID 28673928). Strain F45. Condition: 4 days of growth on YPD (with 2% glucose plus G418 to maintain plasmid selection) plates at 30 °C. Transcription factor gene overexpression. Genes negatively regulated (1015):
PHO3, PHO5, PBY1, MMS4, CMD1, YSA1, MUD1, VMA2, SHE3, YBR137W, YBR138C, MRPS9, APD1, AMN1, IFA38, ARL1, POP7, NPL4, SEC66, RPS6B, SMP1, GDT1, RPS9B, RPL21A, PGI1,
DER1, LDH1, KTR3, PYC2, SRB6, MTC4, RIB5, YBR287W, MAL33, MAL32, COS2, KAR4, PBN1, SPS22, POF1, GID7, ATG22, FUS1, FRM2, YCL021W-A, ILV6, YCL002C, YCL001W-B, CDC10, RVS161,
PGK1, RPS14A, BPH1, MATALPHA2, PER1, TRX3, ABP1, YCR090C, KIN82, GIT1, YCR099C, YCR102C, COS7, HXT15, THI13, ADY3, GCS1, ARF1, RPL35A, YDL186W, DLD2, MSH5, LDB17, RDI1, RPL41B,
YDL129W, YDL114W, YDL085C-A, RPS16B, RPL13A, RPP1A, RPL31A, SIR2, PRM7, BSC1, OSH2, APC11, PTC1, NHP10, RCR2, GCV1, NRG1, HEM13, TPI1, EMC10, AIM7, OCA6, PAA1, RAD55, SHU2,
AFR1, SSS1, TVP15, TMA64, APC4, SAC6, YCF1, RGP1, HPR1, DOP1, MKC7, SWI5, EKI1, SEC7, CAB5, RAV2, YDR209C, UPC2, PRP42, YDR239C, PAM1, CHL4, YAP6, EXG2, AKR1,
GCN2, HDA2, MHR1, CPR5, HNT2, YFT2, SWA2, PEP7, MRX8, HXT7, HXT6, HXT3, TRR1, KEI1, XRS2, DXO1, CTS2, VPS74, COI1, RPP2B, IAT4, URH1, DIT2, STE14, RPS17B,
RPS18A, GUK1, MFA1, PKH1, RPL37B, EMI2, EUG1, FPR2, SNA2, FIT1, FDC1, IRC4, YDR541C, YEL073C, RMD6, DSF1, HXT13, YEL068C, PCM1, HAT2, VMA8, FRD1, YEF1, UTR2, SPF1,
GEA2, GLC3, IRC22, SEC3, NTF2, TIR1, PRO3, YPT31, MXR1, ERG28, ACA1, SPO73, CAJ1, HIS1, THO1, VHR2, RGI1, TDA2, RPS24A, UBP9, RPS8B, RTT105, NUP157, RPS26B, YER134C,
YER138W-A, LSM5, BEM2, COG3, GCG1, BRR2, ECM32, DMC1, TOG1, YER187W, YFL066C, COS4, THI5, AQY3, DAK2, ZNF1, YFL051C, EMP47, RGD2, LAM5, ACT1, RIM15, HAC1, GYP8, STE2,
YFR006W, CMK1, GSY1, RPL29, HXK1, YFR054C, IRC7, COS12, VEL1, MNT2, ZRT1, HXK2, GUS1, TAN1, EMC4, SAP4, SDT1, NIF3, CHC1, YGL204C, YIP4, GCN1, RPS26A, HUR1, SUT1,
RCK1, LYS5, RPL9A, SEC27, RPL1B, YGL118C, CDC20, SNF4, MLC1, RPL28, VPS45, NPY1, PUS2, PYC1, PRM8, TYW3, RPT6, ALG13, RIM8, RNA15, YGL039W, HOP2, AGA2, RPL24A, RPL30,
CWH41, ALK1, GET1, RPN14, ERP6, EFM5, ECT1, STF2, MSB2, VMA7, THG1, RPS25A, MSP1, RPL26B, ORM1, KSS1, ROM1, TWF1, DBF2, MDR1, VMA21, CLB1, YGR117C, RPS23A, COG2,
FHN1, PRE9, RPL24B, CLC1, PEX35, YIP1, ATF2, PBP1, TDH3, XKS1, YCH1, CIR1, TRX2, SLI1, RTA1, HSV2, BNS1, CPD1, SOL4, MTM1, SLH1, SCW4, BGL2, ERV29, IMA1,
MAL12, COS6, YRF1-3, YHL050C, COS8, ARN2, VMR1, WSC4, APM2, RPS20, RPL27A, YSC84, YSC83, MYO1, THR1, VMA16, YHI9, VMA10, DOG2, DOG1, VMA22, DYS1, PPE1, HXT1, SBE22,
GRE3, YHR112C, EPT1, NDT80, SPS100, RPL42B, CHS7, SPO12, LIN1, REC104, TDA11, MPC2, SOL3, ENO2, FMO1, GND1, EGD2, PPX1, YHR210C, YIL177C, SUC2, AIM20, RPL40A, RPL16A, TAO3,
AYR1, SIM1, RPI1, PRM5, HOS4, COX5B, MOB1, FMC1, THS1, SEC28, SER33, SPO22, HOP1, ARC15, YIL055C, RPL34B, PIG2, CBR1, PRM2, EMC5, SNL1, BAR1, TIR3, DOT5, EST3,
FAA3, INP51, EGH1, FLO11, MRS1, SEC11, INA22, DAL7, DAL3, YJL225C, YJL213W, LAA1, RCY1, RPL39, TOH1, ASG7, HAL5, TPK1, CIS3, SFH5, TIM17, RPS21B, YJL132W, LSM1, NCA3,
SET4, CHS6, PHS1, MRPL49, CYR1, AVT1, TDH2, MET3, SPC1, CAL4, BNA1, RAV1, PET191, ANB1, MNN14, RFC2, STE18, BUD4, YUH1, MNS1, TIM8, IML1, HOM6, HIR3, IPA1,
YJR142W, YJR146W, HMS2, BAT2, DAN1, DAN4, HXT16, SOR1, COS5, YKL222C, FRE2, YRA2, DOA1, STE6, ADD66, TOR2, PXA2, MTR2, ASH1, COY1, MCD4, PIR3, YKL162C, ELF1, RCN1,
GPM1, MRP8, TGL1, CMC1, RMA1, MYO3, PMU1, PGM1, DGR2, VPH2, KTI12, GFA1, APE1, CWP2, TEF4, VMA5, MUD2, LHS1, YET1, MNR2, MSN4, MDM35, ANR2, PHD1, YKL033W-A,
ARC19, SFT1, MET14, OSH6, MRPL13, VPS51, ALY1, BCH2, SAP190, SET3, SPO14, UTH1, YSR3, RPS21A, GLG1, KTR2, MET1, YKR070W, AIM29, VPS501, MRPL20, TGL4, SRL3, PTR2, RPL40B,
UBP11, SKG1, FLO10, YLL066C, AYT1, YLL053C, AQY2, COF1, LDB18, YBT1, RPL8B, VPS13, EMC6, LOT6, RPL15A, AFB1, NFG1, TRX1, PDC1, EMA19, SND2, SPC3, RPL10, CSF1, NYV1,
HRT3, ERG27, REX3, CCW12, TML25, YPS1, YPS3, ACE2, PDC5, TIS11, RKM5, STM1, SEC10, RPS31, YLR179C, MMR1, UPS1, NCW2, NMT1, ATG38, SSP120, TMA7, SEC22, EXG1, UBC12,
CDA1, RPL38, RPP0, GAS2, NIT3, BUD8, VPS38, RPS29A, INA1, PUN1, VPS36, CDC73, TUS1, CRN1, SEN1, VMA6, HMG2, SST2, YLR456W, YLR460C, COS3, TUB3, NAB6, COQ5, SEC65,
CUE4, GIM5, RPL6A, TCB3, TEM1, SML1, RPS18B, RPS17A, ERG6, GLO1, YPT7, CDC5, PLB2, YMR007W, HXT2, SEC59, PEX9, MAC1, YET2, STV1, KAR5, SDD2, YMR090W, MTG1, YMR099C,
PGM2, MYO5, MED11, ASC1, RPL15B, DPI35, JLP2, RPL13B, MRPS8, PAH1, MME1, DDR48, FPY1, CTL1, ADD37, RTP1, SGS1, CIK1, ERG2, MGL2, TRS130, ERG8, FMP42, FSH2, MRPL44,
RPS10B, PEP5, FUS2, RNH1, RNA1, TAF9, MLO1, YMR262W, URA10, ATR2, YKU70, LIP1, SCW10, DIA1, YMR316C-A, FET4, YMR320W, COS1, THI12, ATP11, MCK1, RPS19B, MON2, CUS2, WSC2,
PRM1, CAF120, MET2, ALP1, IST1, PDR17, ATX1, DSL1, SIP3, RTC4, MRPL17, SLZ1, RPL42A, ALF1, MFA2, SPC98, RAS2, RHO2, END3, SAL1, SWS2, TPM1, RPL16B, ARP5, YNL058C,
OCA2, MSG5, LAP2, GPI15, YNL011C, PYP1, ASI3, MRP7, PET8, CSE2, YNR021W, MRPL50, CPR8, SSK2, PPG1, EGO4, AGA1, HOL1, MNT4, YNR071C, HXT17, MAN2, YOL159C-A, CSS3, ZPS1,
RTC1, HRT1, VPS68, RPL25, HRP1, RPS19A, RPL18A, RRI2, MSB4, NDJ1, COQ3, MPD2, ATG34, SDH5, MET22, GPM3, GSH2, NTG2, RPS15, RPP2A, SIL1, GAS5, TAT2, CMK2, IRC10,
MDM12, COQ10, IZH2, ALG6, DNL4, TIR4, TIR2, YOR015W, ROD1, HST3, YOR029W, EXO1, PEP12, GLO4, TOM6, STD1, ASE1, YOR062C, DIA2, TCB1, ECM3, RPS7A, INP53, TRS33, PFY1,
UBP2, CAT5, IAH1, RGA1, ORT1, YOR131C, VPS17, SIA1, MRPL23, ISN1, DDP1, GET4, SEY1, RPS28A, MED4, ALE1, HEM15, GAC1, DCI1, RPS30B, GSP2, BFR1, MCT1, ODC2, HER1,
HES1, SRL1, APC5, CLP1, DSE3, RBL2, RDL2, MPD1, YOR289W, RPS10A, YOR296W, MUM3, BUD7, SPS4, YOR314W, SFG1, HSH49, GNT1, PMT3, VMA4, SNX3, RPS12, ATF1, FRE3, FIT3,
YOR385W, PHR1, YOR387C, YPL278C, RPL36B, IQG1, CIN2, MMT2, OXR1, UIP4, RTC6, CUP9, SVS1, RRD2, FRK1, YPL113C, GDE1, PNG1, SEC62, SSU1, GLR1, YPL088W, YDC1, SEC16, RPL21B,
GCR1, MUK1, CAM1, VPS16, RMI1, SWI1, RET3, ULA1, HAL1, CMR3, YPR014C, YOP1, VMA13, ERV2, IRC16, RPL43A, MSF1, UBA3, SPE3, MED1, NOT5, LTP1, YPR078C, RPL11A, MRI1,
CLB2, RPS23B, MSS18, GPH1, RHO1, MRP2, MET16, YPR172W, GDB1, AQY1, OPT2, BDH1, OAF1, FRT2, DRS2, NTG1, CYS3, FUN14, BUD14, KIN3, PAU7, PRM9, YAR064W, PHO11, YBL113C,
MIX23, BNA4, RPL32, TEL1, ILS1, PTH2, PTC3, SEC17, ERD2, STU1, YBL029W, RPL19B, PEP1, COQ1, GPI18, SCO2, EDS1, CHS2, GIP1, RPS11B, RFS1, PRP6, MRX18, TSC3, NRG2,
TIP1, ECM8, TEC1, AAC3, IST2, GWT1, EXO70, SCP160, PRY1, JEM1, YJL070C, LAS21, YHC3, IKS1, ZAP1, LOG1, TIM54, PEP8, TDH1, IRC8, RTT101, BET4, NFT1, YKR104W, YDR003W-A,
YDR034C-D, YDR034C-C, YDR098C-B, YDR098C-A, YDR316W-B, YDR365W-B, YER053C-A, YGR161C-D, YFL041W-A, YHL048C-A, SNR11, MCO6, LSO1, YLR157C-B, YLR035C-A, YLR227W-B, YLR342W-A, YML045W, TRN1, YMR045C, GIP2, YNL277W-A, YNL284C-B, AMK1, SNR13,
YOR192C-A, YOR343W-B, YOR343W-A, YPR137C-B, MNC1, YJL077W-B, AAP1, SNR30, SNR37, SNR42, SNR49, SNR50, SNR62, SNR8, SNR9, YDR210C-D, YDR210W-B, YDR261C-D, YDR261W-A, YDR261W-B, YGR161W-A, YGR161W-B, YGR161W-C, YJR029W, YMR050C,
YMR051C, YOR192C-B, YOR192C-C, YPR158W-B, YNCO0029C, YNCE0021C, YNCE0026W, RPR1, ICR1, PWR1, RUF20, FMP49, YER190C-B, YPR170W-B, YMR008C-A
